4alpha-carboxy-stigmasta-7,24(241)-dien-3beta-ol (cpd23635) in ModelSEED biochemistry

formula C30H47O3, charge -1, mass 456.0; SMILES C/C=C(/CC[C@@H](C)[C@H]1CC[C@H]2C3=CC[C@H]4[C@H](C(=O)[O-])[C@@H](O)CC[C@]4(C)[C@H]3CC[C@]12C)C(C)C; InChIKey PLFNGFVQAIAQFS-HHZIVNGQSA-M

Synonyms: (24Z)-4alpha-carboxy-stigmasta-7,24(241)-dien-3beta-ol; 4alpha-carboxy-stigmasta-7,24(24(1))-dien-3beta-ol

MetaCyc CPD-12914; ChEBI 142919

Formed in:
- NADH + O2 + 4alpha-formyl-stigmasta-7,24(241)-dien-3beta-ol + FERRICYTOCHROME-B5 <=> H2O + NAD + 4alpha-carboxy-stigmasta-7,24(241)-dien-3beta-ol + FERROCYTOCHROME-B5 (rxn22248, EC 1.14.13.-)
- O2 + H+ + 4alpha-formyl-stigmasta-7,24(241)-dien-3beta-ol + 2 FERROCYTOCHROME-B5 <=> H2O + 4alpha-carboxy-stigmasta-7,24(241)-dien-3beta-ol + 2 FERRICYTOCHROME-B5 (rxn41175)
- 3 O2 + 5 H+ + 24-Ethylidene lophenol + 6 FERROCYTOCHROME-B5 <=> 4 H2O + 4alpha-carboxy-stigmasta-7,24(241)-dien-3beta-ol + 6 FERRICYTOCHROME-B5 (rxn43182)
- 3 O2 + 5 H+ + 24-Ethylidene lophenol + 6 Fe(II)-[cytochrome b5] <=> 4 H2O + 4alpha-carboxy-stigmasta-7,24(241)-dien-3beta-ol + 6 Fe(III)-[cytochrome b5] (rxn54594)
- O2 + H+ + 4alpha-formyl-stigmasta-7,24(241)-dien-3beta-ol + 2 Fe(II)-[cytochrome b5] <=> H2O + 4alpha-carboxy-stigmasta-7,24(241)-dien-3beta-ol + 2 Fe(III)-[cytochrome b5] (rxn54597)
Consumed in:
- NAD + 4alpha-carboxy-stigmasta-7,24(241)-dien-3beta-ol <=> NADH + CO2 + 5alpha-stigmasta-7,Z-24(28)-dien-3-one (rxn22249, EC 1.1.1.-)